NSC 148945 (cpd08863) in ModelSEED biochemistry

formula C20H29O2, charge -1, mass 301.0; SMILES CC(C)C1=CC2=C(CC1)[C@@]1(C)CCC[C@@](C)(C(=O)[O-])[C@@H]1CC2; InChIKey MLBYBBUZURKHAW-MISYRCLQSA-M

Synonyms: 8,13-Abietadien-18-oic acid; Palustric acid; palustric acid

KEGG C12077; MetaCyc CPD-8717

Formed in:
- Palustradienal => NSC 148945 (rxn15975)
- NADPH + O2 + Palustradienal => H2O + NADP + NSC 148945 (rxn24983, EC 1.14.13.-)